Reaction: 7,8-dihydronepterin 2' :3'-cyclicphosphate + diphosphate + H2O = triaminopyrimidine triphosphate
Not balanced or not checked.
Compounds:
- 7,8-dihydronepterin 2' :3'-cyclicphosphate (MNXM114350; biggM:dhp23cp)
- diphosphate (MNXM11; chebi:33019), HO7P2, charge -3, SMILES [H]OP(=O)([O-])OP(=O)([O-])[O-]
- H2O (WATER; mnx:WATER), H2O, charge 0, SMILES [H]O[H]
- triaminopyrimidine triphosphate (named as in the source reaction)

The same reaction in each source database:
- BiGG: H2O H2O + Diphosphate + 7,8-dihydronepterin 2' :3'-cyclicphosphate = Triaminopyrimidine triphosphate
- ModelSEED: triaminopyrimidine triphosphate = H2O + PPi + 7,8-dihydronepterin 2' :3'-cyclicphosphate

Names: triaminopyrimidine triphosphate phosphomutase; TAPTPPM

Source identifiers: BiGG TAPTPPM, ModelSEED rxn10607
MetaNetX MNXR104717
